MAP4K3 (Homo sapiens): relations recorded in INOH
These relations were computed from reaction records, so a cited paper may support only one of the underlying steps. Where INOH names a whole class, such as kinases, every member is listed, tested or not.

MAP4K3 changes the state of AKT1 [PMID 13678960, 15996891, 16303314]; AKT2 [PMID 13678960, 15996891, 16303314]; AKT3 [PMID 13678960, 15996891, 16303314].
MAP4K3 controls phosphorylation of AKT1 [PMID 15996891, 16303314]; AKT2 [PMID 15996891, 16303314]; AKT3 [PMID 15996891, 16303314].